A human disease entry

Drugs
Cimetidine
Cimetidine hydrochloride
Ranitidine hydrochloride
Famotidine
Nizatidine
Misoprostol
Omeprazole
Omeprazole magnesium
Lansoprazole
Rabeprazole sodium
Esomeprazole magnesium
Esomeprazole sodium
Esomeprazole strontium
Esomeprazole magnesium dihydrate
Sucralfate
Glycopyrrolate
Propantheline bromide
Hyoscyamine sulfate
Chlordiazepoxide hydrochloride and clidinium bromide
Ibuprofen and famotidine
Naproxen and esomeprazole magnesium
Methscopolamine bromide
Omeprazole and sodium bicarbonate

This disease is Peptic ulcer.
KEGG disease H01634
Category: Digestive system disease

Peptic ulcer is a common disorder of gastrointestinal system characterized by mucosal damage secondary to pepsin and gastric acid secretion. It usually occurs in the stomach and proximal duodenum. Typical symptoms include episodic burning epigastric pain, loss of appetite, and weight loss. Pain usually occurs two to five hours after meals or on an empty stomach. The most common causes of peptic ulcer are Helicobacter pylori infection and use of nonsteroidal anti-inflammatory drugs (NSAIDs). Smoking increases the risk of ulcer recurrence and slows healing. Most patients are treated successfully with eradication of H. pylori and/or avoidance of NSAIDs, along with the appropriate use of antisecretory therapy. About 25 percent of patients with peptic ulcer have a serious complication such as hemorrhage, perforation, or gastric outlet obstruction. Administration of proton pump inhibitors (PPIs) and endoscopic therapy control most bleeds.

Classification
Human diseases in ICD-11 classification > 13 Diseases of the digestive system > Diseases of the stomach or the duodenum > Ulcer of stomach or duodenum > DA60  Gastric ulcer
Human diseases in ICD-11 classification > 13 Diseases of the digestive system > Diseases of the stomach or the duodenum > Ulcer of stomach or duodenum > DA61  Peptic ulcer, site unspecified
Human diseases in ICD-11 classification > 13 Diseases of the digestive system > Diseases of the stomach or the duodenum > Ulcer of stomach or duodenum > DA62  Anastomotic ulcer
Human diseases in ICD-11 classification > 13 Diseases of the digestive system > Diseases of the stomach or the duodenum > Ulcer of stomach or duodenum > DA63  Duodenal ulcer

Comment
See also H00320 Helicobacter pylori infection.

Cross-references
ICD-11: DA60 DA61 DA62 DA63
MeSH: D010437

References
Ramakrishnan K and Salinas RC. Peptic ulcer disease. Am Fam Physician 76:1005-12 (2007)
Fashner J and Gitu AC. Diagnosis and Treatment of Peptic Ulcer Disease and H. pylori Infection. Am Fam Physician 91:236-42 (2015)
Weir DG. Peptic ulceration. Br Med J (Clin Res Ed) 296:195-200 (1988) PMID:2892567
